Equation: 2'-dehydrokanamycin A + NADPH + H(+) = kanamycin A + NADP(+)
Left side:
- 2'-dehydrokanamycin A [2'-oxokanamycin(4+)]: CHEBI:72757; formula C18H38N4O11, charge 4; SMILES [NH3+]C[C@H]1O[C@H](O[C@H]2[C@H](O)[C@@H](O[C@H]3O[C@H](CO)[C@@H](O)[C@H]([NH3+])[C@H]3O)[C@H]([NH3+])C[C@@H]2[NH3+])C(=O)[C@@H](O)[C@@H]1O
- NADPH [NADPH(4−)]: CHEBI:57783; formula C21H26N7O17P3, charge -4; SMILES NC(=O)C1=CN([C@@H]2O[C@H](COP(=O)([O-])OP(=O)([O-])OC[C@H]3O[C@@H](n4cnc5c(N)ncnc54)[C@H](OP(=O)([O-])[O-])[C@@H]3O)[C@@H](O)[C@H]2O)C=CC1
- H(+) [hydron]: CHEBI:15378; formula H, charge 1; SMILES [H+]
Right side:
- kanamycin A [kanamycin A(4+)]: CHEBI:58214; formula C18H40N4O11, charge 4; SMILES [NH3+]C[C@H]1O[C@H](O[C@H]2[C@H](O)[C@@H](O[C@H]3O[C@H](CO)[C@@H](O)[C@H]([NH3+])[C@H]3O)[C@H]([NH3+])C[C@@H]2[NH3+])[C@H](O)[C@@H](O)[C@@H]1O
- NADP(+) [NADP(3−)]: CHEBI:58349; formula C21H25N7O17P3, charge -3; SMILES NC(=O)c1ccc[n+]([C@@H]2O[C@H](COP(=O)([O-])OP(=O)([O-])OC[C@H]3O[C@@H](n4cnc5c(N)ncnc54)[C@H](OP(=O)([O-])[O-])[C@@H]3O)[C@@H](O)[C@H]2O)c1
Reaction SMILES (left to right): [NH3+]C[C@H]1O[C@H](O[C@H]2[C@H](O)[C@@H](O[C@H]3O[C@H](CO)[C@@H](O)[C@H]([NH3+])[C@H]3O)[C@H]([NH3+])C[C@@H]2[NH3+])C(=O)[C@@H](O)[C@@H]1O.NC(=O)C1=CN([C@@H]2O[C@H](COP(=O)([O-])OP(=O)([O-])OC[C@H]3O[C@@H](N4C=NC5=C4N=CN=C5N)[C@H](OP(=O)([O-])[O-])[C@@H]3O)[C@@H](O)[C@H]2O)C=CC1.[H+]>>[NH3+]C[C@H]1O[C@H](O[C@H]2[C@H](O)[C@@H](O[C@H]3O[C@H](CO)[C@@H](O)[C@H]([NH3+])[C@H]3O)[C@H]([NH3+])C[C@@H]2[NH3+])[C@H](O)[C@@H](O)[C@@H]1O.NC(=O)C1=CC=C[N+]([C@@H]2O[C@H](COP(=O)([O-])OP(=O)([O-])OC[C@H]3O[C@@H](N4C=NC5=C4N=CN=C5N)[C@H](OP(=O)([O-])[O-])[C@@H]3O)[C@@H](O)[C@H]2O)=C1
Status: approved, chemically balanced.

Enzymes curated in Swiss-Prot (1 proteins, 1 organisms):
- Streptomyces kanamyceticus: kanK (Q2MFU6; experimental; PMID:22374809)

Literature: PMID:22374809, PMID:21983602

Enzyme classification: EC 1.1.1.355, 2'-dehydrokanamycin reductase
Cross-references: MetaCyc RXN-14402; KEGG R10417
Rhea entry RHEA:35835.
